DUMP biosynthesis in Actinobacillus pleuropneumoniae serotype 7 (strain AP76)

Class: Pyrimidine metabolism

Sub-pathway: dUMP from dCTP (dUTP route)
Step 1 of 2: dCTP deaminase, gene dcd (APP7_0892), UniProt B3H1H2, EC 3.5.4.13
  dCTP + H2O + H(+) = dUTP + NH4(+) [RHEA:22680]
  Evidence for the pathway: by sequence model
Step 2 of 2: Deoxyuridine 5'-triphosphate nucleotidohydrolase, gene dut (APP7_2056), UniProt B3H338, EC 3.6.1.23
  dUTP + H2O = dUMP + diphosphate + H(+) [RHEA:10248]
  Cofactors: Mg(2+)
  Evidence for the pathway: by sequence model
